Urea cycle/amino group metabolism in Cricetulus griseus
Subsystem of iCHOv1_DG44, a genome-scale metabolic model of Cricetulus griseus. It holds 8 reactions and 10 genes.
The model file names no subsystems; reactions are grouped by the subsystem or pathway that their identifiers have in BiGG, VMH, KEGG or MetaCyc, so a group may be only a fragment of its pathway.

reaction | equation | compartment | EC | gene rule | PMID
HCO3 equilibration reaction, extracellular | CO2 + H2O <-> H+ + Bicarbonate | extracellular space | 4.2.1.1 | LOC100752607 or Ca9 or Ca6 | -
HCO3 equilibration reaction | CO2 + H2O <-> H+ + Bicarbonate | mitochondria | 4.2.1.1 | Ca5a or Ca5b | -
Spermine synthase | S-Adenosylmethioninamine + Spermidine -> 5-Methylthioadenosine + H+ + Spermine | cytosol | 2.5.1.22, 2.5.1.16 | Sms or LOC100769680 | -
Arginase | L-Arginine + H2O -> Ornithine + Urea | cytosol | 3.5.3.1 | Arg1 | -
L-Ornithine:2-oxo-acid aminotransferase | 2-Oxoglutarate + Ornithine -> L-Glutamate 5-semialdehyde + L-Glutamate | mitochondria | 2.6.1.13 | Oat | - Closed in the default model.
Guanidinoacetate N-methyltransferase (c) | S-Adenosyl-L-methionine + Guanidinoacetate <-> S-Adenosyl-L-homocysteine + Creatine cytosol + H+ | cytosol | 2.1.1.2 | Gamt | -
Creatine transport to/from mitochondria via diffusion | Creatine cytosol [cytosol] -> Creatine cytosol [mitochondria] | several | - | - | -
Phosphocreatine transport to/from mitochondria via diffusion | Phosphocreatine [mitochondria] -> Phosphocreatine [cytosol] | several | - | - | -

Genes: LOC100752607, Ca9, Ca6, Ca5a, Ca5b, Sms, LOC100769680, Arg1, Oat, Gamt